Aldrin
Rodentia, Comparative Toxicogenomics Database, MeSH D000452

Effects on cell and tissue processes:
- [Aldrin co-treated with Calcium] results in increased protein kinase C activity, in Brain (PMID 2706741)
